Organism: Polaromonas sp. (strain JS666 / ATCC BAA-500)

Sub-pathway: L-histidine from 5-phospho-alpha-D-ribose 1-diphosphate
Step 2 of 9: Phosphoribosyl-ATP pyrophosphatase, gene hisE (Bpro_0811), UniProt Q12FC5, EC 3.6.1.31
  1-(5-phospho-beta-D-ribosyl)-ATP + H2O = 1-(5-phospho-beta-D-ribosyl)-5'-AMP + diphosphate + H(+) [RHEA:22828]
  Location: Cytoplasm
  Evidence for the pathway: by sequence model
Step 3 of 9: Phosphoribosyl-AMP cyclohydrolase, gene hisI (Bpro_0810), UniProt Q12FC6, EC 3.5.4.19
  1-(5-phospho-beta-D-ribosyl)-5'-AMP + H2O = 1-(5-phospho-beta-D-ribosyl)-5-[(5-phospho-beta-D-ribosylamino)methylideneamino]imidazole-4-carboxamide [RHEA:20049]
  Cofactors: Mg(2+), Zn(2+)
  Location: Cytoplasm
  Function: Catalyzes the hydrolysis of the adenine ring of phosphoribosyl-AMP.
  Evidence for the pathway: by sequence model
Step 4 of 9: 1-(5-phosphoribosyl)-5-[(5-phosphoribosylamino)methylideneamino] imidazole-4-carboxamide isomerase, gene hisA (Bpro_0808), UniProt Q12FC8, EC 5.3.1.16
  1-(5-phospho-beta-D-ribosyl)-5-[(5-phospho-beta-D-ribosylamino)methylideneamino]imidazole-4-carboxamide = 5-[(5-phospho-1-deoxy-D-ribulos-1-ylimino)methylamino]-1-(5-phospho-beta-D-ribosyl)imidazole-4-carboxamide [RHEA:15469]
  Location: Cytoplasm
  Evidence for the pathway: by sequence model
Step 5 of 9: Imidazole glycerol phosphate synthase subunit HisF, gene hisF (Bpro_0809), UniProt Q12FC7, EC 4.3.2.10
  5-[(5-phospho-1-deoxy-D-ribulos-1-ylimino)methylamino]-1-(5-phospho-beta-D-ribosyl)imidazole-4-carboxamide + L-glutamine = D-erythro-1-(imidazol-4-yl)glycerol 3-phosphate + 5-amino-1-(5-phospho-beta-D-ribosyl)imidazole-4-carboxamide + L-glutamate + H(+) [RHEA:24793]
  Location: Cytoplasm
  Evidence for the pathway: by sequence model
Step 6 of 9: Imidazoleglycerol-phosphate dehydratase, gene hisB (Bpro_0806), UniProt Q12FD0, EC 4.2.1.19
  D-erythro-1-(imidazol-4-yl)glycerol 3-phosphate = 3-(imidazol-4-yl)-2-oxopropyl phosphate + H2O [RHEA:11040]
  Location: Cytoplasm
  Evidence for the pathway: by sequence model

Pathway: L-histidine biosynthesis (amino-acid biosynthesis) in Polaromonas sp. (strain JS666 / ATCC BAA-500).
